MNXR129556: omega-amidase

Reaction: glutarate + H(+) + NH4(+) = glutaramic acid + H2O
Mass and charge balanced.
Compounds:
- glutarate (MNXM1021; chebi:30921), C5H6O4, charge -2, SMILES O=C([O-])CCCC(=O)[O-]
- H(+) (MNXM1; mnx:PROTON), H, charge 1, SMILES [H+]
- NH4(+) (MNXM729302; chebi:28938), H4N, charge 1, SMILES [H][N+]([H])([H])[H]
- glutaramic acid (MNXM18160; chebi:24326), C5H9NO3, charge 0, SMILES NC(=O)CCCC(=O)O
- H2O (WATER; mnx:WATER), H2O, charge 0, SMILES [H]O[H]
EC numbers: 3.5.1.3 (omega-amidase)

The same reaction in each source database:
- MetaCyc RXN-21417: glutaramate + H2O => glutarate + ammonium
- SABIO-RK 10248: H2O + Glutaramate = NH3 + Glutarate
